Triiodothyronine (part 2 of 2)
Rattus norvegicus, Comparative Toxicogenomics Database, MeSH D014284

- tributyl phosphate inhibits the reaction [Triiodothyronine results in increased cell population proliferation], in Pituitary Gland, Cell Line, Tumor (PMID 26701863)
- Triiodothyronine promotes the reaction [tri-(2-ethylhexyl)trimellitate metabolite results in increased cell population proliferation], in Pituitary Gland, Cell Line, Tumor (PMID 35089383)
- Triiodothyronine results in increased cell population proliferation, in Pituitary Gland, Cell Line (PMID 23539207)
- Triiodothyronine results in increased cell population proliferation, in Pituitary Gland, Cell Line, Tumor (PMID 25684042, 26701863, 33095664)
- Tritolyl Phosphates inhibits the reaction [Triiodothyronine results in increased cell population proliferation], in Pituitary Gland, Cell Line, Tumor (PMID 26701863)
- Polybrominated Biphenyls inhibits the reaction [Triiodothyronine affects cellular response to thyroid hormone stimulus], in Pituitary Gland, Cell Line (PMID 24076165)
- Triiodothyronine affects cellular response to thyroid hormone stimulus, in Pituitary Gland, Cell Line (PMID 24076165)
- [BMS201038 co-treated with Triiodothyronine] affects cholesterol metabolic process, in Serum (PMID 34902352)
- [[BMS201038 co-treated with Triiodothyronine] affects cholesterol metabolic process] which results in decreased abundance of Cholesterol, in Serum (PMID 34902352)
- BMS201038 inhibits the reaction [[Triiodothyronine affects cholesterol metabolic process] which results in decreased abundance of Cholesterol], in Liver (PMID 34902352)
- Triiodothyronine affects cholesterol metabolic process, in Serum (PMID 34902352)
- Triiodothyronine affects cholesterol metabolic process, in Liver (PMID 34902352)
- [Triiodothyronine affects cholesterol metabolic process] which results in decreased abundance of Cholesterol, in Serum (PMID 34902352)
- [Triiodothyronine affects cholesterol metabolic process] which results in decreased abundance of Cholesterol, in Liver (PMID 34902352)
- Triiodothyronine inhibits the reaction [[BMS201038 affects cholesterol metabolic process] which results in increased abundance of Cholesterol], in Liver (PMID 34902352)
- Triiodothyronine affects citrate metabolic process, in Plasma (PMID 1153425)
- [Triiodothyronine affects citrate metabolic process] which results in increased abundance of Citric Acid, in Plasma (PMID 1153425)
- BMS201038 affects the reaction [Triiodothyronine affects feeding behavior] (PMID 34902352)
- Triiodothyronine affects feeding behavior (PMID 34902352)
- Triiodothyronine affects the reaction [BMS201038 affects feeding behavior] (PMID 34902352)
- Triiodothyronine results in increased histone H3-K4 trimethylation, in Pituitary Gland, Cell Line (PMID 20148560)
- Triiodothyronine results in decreased isocitrate dehydrogenase (NADP+) activity, in Kidney (PMID 1153425)
- Triiodothyronine results in decreased kynurenic acid biosynthetic process, in Brain (PMID 32663543)
- Triiodothyronine results in increased lipid biosynthetic process, in Adipose Tissue, Brown, Adipocytes, Brown (PMID 3041967)
- BMS201038 inhibits the reaction [Triiodothyronine results in decreased lipid droplet formation], in Liver (PMID 34902352)
- Triiodothyronine inhibits the reaction [BMS201038 results in increased lipid droplet formation], in Liver (PMID 34902352)
- Triiodothyronine inhibits the reaction [[Oleic Acid co-treated with Palmitic Acid] results in increased lipid droplet formation], in Liver, Cell Line, Tumor, Intracellular Space (PMID 25048947)
- Triiodothyronine results in decreased lipid droplet formation, in Liver (PMID 34902352)
- Triiodothyronine inhibits the reaction [[[Cadmium Chloride results in increased abundance of Cadmium] which results in increased lipid oxidation] which results in increased abundance of Malondialdehyde], in Basal Nucleus of Meynert (PMID 36868496)
- Triiodothyronine inhibits the reaction [Methamphetamine results in decreased long-term memory], in Hippocampus (PMID 35301009)
- Triiodothyronine inhibits the reaction [Propylthiouracil affects memory] (PMID 29796989)
- Triiodothyronine inhibits the reaction [[Cadmium Chloride results in increased abundance of Cadmium] which results in increased necrotic cell death], in Basal Nucleus of Meynert, Neurons (PMID 36868496)
- bisphenol A inhibits the reaction [Triiodothyronine results in increased negative regulation of cell death], in Pituitary Gland, Epithelial Cells, Cell Line, Tumor (PMID 37487893)
- bisphenol S inhibits the reaction [Triiodothyronine results in increased negative regulation of cell death], in Pituitary Gland, Epithelial Cells, Cell Line, Tumor (PMID 37487893)
- tetrabromobisphenol A inhibits the reaction [Triiodothyronine results in increased negative regulation of cell death], in Pituitary Gland, Epithelial Cells, Cell Line, Tumor (PMID 37487893)
- tetrabromobisphenol S inhibits the reaction [Triiodothyronine results in increased negative regulation of cell death], in Pituitary Gland, Epithelial Cells, Cell Line, Tumor (PMID 37487893)
- Triiodothyronine results in increased negative regulation of cell death, in Pituitary Gland, Epithelial Cells, Cell Line, Tumor (PMID 37487893)
- [ammonium perchlorate affects negative regulation of thyroid hormone generation] which results in decreased abundance of Triiodothyronine, in Brain, Serum (PMID 38145495)
- [decabromobiphenyl ether results in increased negative regulation of thyroid hormone generation] which results in decreased secretion of Triiodothyronine, in Thyroid Gland (PMID 30844666)
- [decabromodiphenyl ethane results in increased negative regulation of thyroid hormone generation] which results in decreased secretion of Triiodothyronine, in Thyroid Gland (PMID 30844666)
- [Diethylhexyl Phthalate results in increased negative regulation of thyroid hormone generation] which results in decreased secretion of Triiodothyronine, in Serum (PMID 36005737)
- [Glyphosate results in increased negative regulation of thyroid hormone generation] which results in decreased secretion of Triiodothyronine, in Thyroid Gland (PMID 32145347)
- [[Iodine deficiency co-treated with sodium perchlorate] results in increased negative regulation of thyroid hormone generation] which results in decreased secretion of Triiodothyronine, in Blood (PMID 30090431)
- lead acetate promotes the reaction [[Zinc Oxide results in increased negative regulation of thyroid hormone generation] which results in decreased secretion of Triiodothyronine], in Thyroid Gland (PMID 34553816)
- [lead acetate results in increased negative regulation of thyroid hormone generation] which results in decreased secretion of Triiodothyronine, in Serum (PMID 34553816)
- [oxyfluorofen results in increased negative regulation of thyroid hormone generation] which results in decreased abundance of Triiodothyronine, in Serum (PMID 39495161)
- [PCB 180 results in increased negative regulation of thyroid hormone generation] which results in decreased secretion of Triiodothyronine, in Serum (PMID 33992733)
- [perchlorate results in increased negative regulation of thyroid hormone generation] which results in decreased abundance of Triiodothyronine, in Serum (PMID 35385113)
- [Propylthiouracil results in increased negative regulation of thyroid hormone generation] which results in decreased abundance of Triiodothyronine, in Serum (PMID 27216871, 31414343)
- [sodium perchlorate results in increased negative regulation of thyroid hormone generation] which results in decreased secretion of Triiodothyronine, in Serum (PMID 29139221)
- [Triclosan results in increased negative regulation of thyroid hormone generation] which results in decreased secretion of Triiodothyronine, in Serum (PMID 29323457)
- Zinc Oxide promotes the reaction [[lead acetate results in increased negative regulation of thyroid hormone generation] which results in decreased secretion of Triiodothyronine], in Serum (PMID 34553816)
- [Zinc Oxide results in increased negative regulation of thyroid hormone generation] which results in decreased secretion of Triiodothyronine, in Thyroid Gland (PMID 34553816)
- 4,4'-bisphenol F inhibits the reaction [Triiodothyronine results in increased positive regulation of cell population proliferation], in Pituitary Gland, Cell Line, Tumor (PMID 29146198)
- 4,4'-bisphenol F promotes the reaction [Triiodothyronine results in increased positive regulation of cell population proliferation], in Pituitary Gland, Cell Line (PMID 30099086)
- bisphenol AF promotes the reaction [Triiodothyronine results in increased positive regulation of cell population proliferation], in Pituitary Gland, Cell Line (PMID 30099086)
- bisphenol A inhibits the reaction [Triiodothyronine results in increased positive regulation of cell population proliferation], in Pituitary Gland, Cell Line, Tumor (PMID 29146198)
- bisphenol A promotes the reaction [Triiodothyronine results in increased positive regulation of cell population proliferation], in Pituitary Gland, Cell Line (PMID 30099086)
- bisphenol B promotes the reaction [Triiodothyronine results in increased positive regulation of cell population proliferation], in Pituitary Gland, Cell Line (PMID 30099086)
- bisphenol S promotes the reaction [Triiodothyronine results in increased positive regulation of cell population proliferation], in Pituitary Gland, Cell Line (PMID 30099086)
- bisphenol Z promotes the reaction [Triiodothyronine results in increased positive regulation of cell population proliferation], in Pituitary Gland, Cell Line (PMID 30099086)
- cyhalothrin inhibits the reaction [Triiodothyronine results in increased positive regulation of cell population proliferation], in Pituitary Gland, Cell Line, Tumor (PMID 28531659)
- [Estradiol co-treated with bisphenol AF] promotes the reaction [Triiodothyronine results in increased positive regulation of cell population proliferation], in Pituitary Gland, Cell Line (PMID 30099086)
- [Estradiol co-treated with bisphenol A] promotes the reaction [Triiodothyronine results in increased positive regulation of cell population proliferation], in Pituitary Gland, Cell Line (PMID 30099086)
- Heptachlor inhibits the reaction [Triiodothyronine results in increased positive regulation of cell population proliferation], in Pituitary Gland, Cell Line, Tumor (PMID 28531659)
- systhane inhibits the reaction [Triiodothyronine results in increased positive regulation of cell population proliferation], in Pituitary Gland, Cell Line, Tumor (PMID 28531659)
- Triiodothyronine results in increased positive regulation of cell population proliferation, in Pituitary Gland, Cell Line (PMID 30099086)
- Triiodothyronine results in increased positive regulation of cell population proliferation, in Pituitary Gland, Cell Line, Tumor (PMID 28531659, 29146198)
- [[Iodine deficiency co-treated with sodium perchlorate] results in increased positive regulation of corticosterone secretion] which results in decreased secretion of Triiodothyronine, in Blood (PMID 30090431)
- acetochlor inhibits the reaction [Triiodothyronine results in increased positive regulation of DNA-binding transcription factor activity], in Pituitary Gland, Cell Line, Tumor (PMID 28973306)
- bifenthrin inhibits the reaction [Triiodothyronine results in increased positive regulation of DNA-binding transcription factor activity], in Pituitary Gland, Cell Line, Tumor (PMID 28973306)
- BPMC inhibits the reaction [Triiodothyronine results in increased positive regulation of DNA-binding transcription factor activity], in Pituitary Gland, Cell Line, Tumor (PMID 28973306)
- butachlor inhibits the reaction [Triiodothyronine results in increased positive regulation of DNA-binding transcription factor activity], in Pituitary Gland, Cell Line, Tumor (PMID 28973306)
- Carbaryl inhibits the reaction [Triiodothyronine results in increased positive regulation of DNA-binding transcription factor activity], in Pituitary Gland, Cell Line, Tumor (PMID 28973306)
- carfilzomib inhibits the reaction [Triiodothyronine results in increased positive regulation of DNA-binding transcription factor activity], in Pituitary Gland, Cell Line, Tumor (PMID 31566444)
- cyhalothrin inhibits the reaction [Triiodothyronine results in increased positive regulation of DNA-binding transcription factor activity], in Pituitary Gland, Cell Line, Tumor (PMID 28973306)
- diclazuril inhibits the reaction [Triiodothyronine results in increased positive regulation of DNA-binding transcription factor activity], in Pituitary Gland, Cell Line, Tumor (PMID 31566444)
- LY 171883 inhibits the reaction [Triiodothyronine results in increased positive regulation of DNA-binding transcription factor activity], in Pituitary Gland, Cell Line, Tumor (PMID 31566444)
- Mefenamic Acid inhibits the reaction [Triiodothyronine results in increased positive regulation of DNA-binding transcription factor activity], in Pituitary Gland, Cell Line, Tumor (PMID 31566444)
- metolcarb inhibits the reaction [Triiodothyronine results in increased positive regulation of DNA-binding transcription factor activity], in Pituitary Gland, Cell Line, Tumor (PMID 28973306)
- pendimethalin inhibits the reaction [Triiodothyronine results in increased positive regulation of DNA-binding transcription factor activity], in Pituitary Gland, Cell Line, Tumor (PMID 28973306)
- pymetrozine inhibits the reaction [Triiodothyronine results in increased positive regulation of DNA-binding transcription factor activity], in Pituitary Gland, Cell Line, Tumor (PMID 28973306)
- risarestat inhibits the reaction [Triiodothyronine results in increased positive regulation of DNA-binding transcription factor activity], in Pituitary Gland, Cell Line, Tumor (PMID 31566444)
- Triiodothyronine results in increased positive regulation of DNA-binding transcription factor activity, in Pituitary Gland, Cell Line, Tumor (PMID 28973306, 31566444)
- Triiodothyronine results in increased positive regulation of oligodendrocyte differentiation, in Neural Stem Cells, Cells, Cultured, Oligodendroglia (PMID 25200619)
- [2,2',4,4'-tetrabromodiphenyl ether results in increased positive regulation of thyroid hormone generation] which results in increased abundance of Triiodothyronine, in Blood (PMID 30029115)
- [Sulfasalazine results in decreased positive regulation of thyroid hormone generation] which results in decreased secretion of Triiodothyronine, in Serum (PMID 12587019)
- [Thyroxine results in increased positive regulation of thyroid hormone generation] which results in increased abundance of Triiodothyronine, in Serum (PMID 31414343)
- chlormidazole inhibits the reaction [Triiodothyronine results in increased positive regulation of thyroid hormone mediated signaling pathway], in Pituitary Gland, Cell Line (PMID 30818834)
- fluoxastrobin inhibits the reaction [Triiodothyronine results in increased positive regulation of thyroid hormone mediated signaling pathway], in Pituitary Gland, Cell Line (PMID 30818834)
- kresoxim-methyl inhibits the reaction [Triiodothyronine results in increased positive regulation of thyroid hormone mediated signaling pathway], in Pituitary Gland, Cell Line (PMID 30818834)
- picoxystrobin inhibits the reaction [Triiodothyronine results in increased positive regulation of thyroid hormone mediated signaling pathway], in Pituitary Gland, Cell Line (PMID 30818834)
- Proflavine inhibits the reaction [Triiodothyronine results in increased positive regulation of thyroid hormone mediated signaling pathway], in Pituitary Gland, Cell Line (PMID 30818834)
- pyrachlostrobin inhibits the reaction [Triiodothyronine results in increased positive regulation of thyroid hormone mediated signaling pathway], in Pituitary Gland, Cell Line (PMID 30818834)
- pyridaben inhibits the reaction [Triiodothyronine results in increased positive regulation of thyroid hormone mediated signaling pathway], in Pituitary Gland, Cell Line (PMID 30818834)
- Rotenone inhibits the reaction [Triiodothyronine results in increased positive regulation of thyroid hormone mediated signaling pathway], in Pituitary Gland, Cell Line (PMID 30818834)
- Topotecan inhibits the reaction [Triiodothyronine results in increased positive regulation of thyroid hormone mediated signaling pathway], in Pituitary Gland, Cell Line (PMID 30818834)
- Trifluridine inhibits the reaction [Triiodothyronine results in increased positive regulation of thyroid hormone mediated signaling pathway], in Pituitary Gland, Cell Line (PMID 30818834)
- Triiodothyronine metabolite results in increased positive regulation of thyroid hormone mediated signaling pathway, in Pituitary Gland, Cell Line, Tumor (PMID 27213244)
- Triiodothyronine results in increased positive regulation of thyroid hormone mediated signaling pathway, in Pituitary Gland, Cell Line, Tumor (PMID 31476497)
- Triiodothyronine results in increased positive regulation of thyroid hormone mediated signaling pathway, in Pituitary Gland, Cell Line (PMID 30818834)
- triphenyltin hydroxide inhibits the reaction [Triiodothyronine results in increased positive regulation of thyroid hormone mediated signaling pathway], in Pituitary Gland, Cell Line, Tumor (PMID 31476497)
- Vorinostat inhibits the reaction [Triiodothyronine results in increased positive regulation of thyroid hormone mediated signaling pathway], in Pituitary Gland, Cell Line (PMID 30818834)
- Triiodothyronine inhibits the reaction [[[Cadmium Chloride results in increased abundance of Cadmium] which affects reactive oxygen species metabolic process] which results in increased abundance of Hydrogen Peroxide], in Basal Nucleus of Meynert (PMID 36868496)
- (4-(4-hydroxy-3-isopropyl-5-(4-nitrophenylethynyl)benzyl)-3,5-dimethylphenoxy)acetic acid inhibits the reaction [Triiodothyronine results in increased regulation of DNA-binding transcription factor activity], in Pituitary Gland, Cell Line, Tumor (PMID 21815645)
- SJ 000311413 inhibits the reaction [Triiodothyronine results in increased regulation of DNA-binding transcription factor activity], in Pituitary Gland, Cell Line, Tumor (PMID 21815645)
- Triiodothyronine results in increased regulation of DNA-binding transcription factor activity, in Pituitary Gland, Cell Line, Tumor (PMID 21815645)
- Triiodothyronine affects regulation of heart rate, in Heart (PMID 34902352)
- Triiodothyronine affects regulation of membrane potential, in Submandibular Gland, Cells, Cultured (PMID 3224376)
- [ammonium 2,3,3,3-tetrafluoro-2-(heptafluoropropoxy)-propanoate affects regulation of thyroid hormone generation] which affects the abundance of Triiodothyronine, in Serum (PMID 33126064)
- [hexabromocyclododecane affects regulation of thyroid hormone generation] which affects the secretion of Triiodothyronine, in Blood (PMID 30090431)
- [Propylthiouracil affects regulation of thyroid hormone generation] which results in decreased abundance of Triiodothyronine, in Serum (PMID 30085217)
- [Propylthiouracil affects regulation of thyroid hormone generation] which results in decreased abundance of Triiodothyronine, in Brain (PMID 30085217)
- [[tribromodiphenyl ether 28 co-treated with 2,2',4,4'-tetrabromodiphenyl ether co-treated with 2,2',4,4',5-brominated diphenyl ether co-treated with pentabrominated diphenyl ether 100 co-treated with hexabrominated diphenyl ether 153 co-treated with hexabromodiphenyl ether 154 co-treated with decabromobiphenyl ether] affects regulation of thyroid hormone generation] which results in decreased abundance of Triiodothyronine, in Placenta (PMID 39626304)
- [2,3',4,4',5-pentachlorobiphenyl affects thyroid hormone generation] which results in decreased abundance of Triiodothyronine, in Serum (PMID 36450500)
- [ammonium 2,3,3,3-tetrafluoro-2-(heptafluoropropoxy)-propanoate results in decreased thyroid hormone generation] which results in decreased abundance of Triiodothyronine, in Serum (PMID 30920876)
- [bisphenol A results in decreased thyroid hormone generation] which results in decreased abundance of Triiodothyronine, in Hippocampus (PMID 30761779)
- [bisphenol A results in decreased thyroid hormone generation] which results in decreased abundance of Triiodothyronine, in Prefrontal Cortex (PMID 30761779)
- [Iodides deficiency affects thyroid hormone generation] which results in decreased abundance of Triiodothyronine, in Plasma (PMID 26795019)
- [[sodium perchlorate results in increased abundance of perchlorate] which results in decreased thyroid hormone generation] which results in decreased abundance of Triiodothyronine, in Serum (PMID 30991129)
- [2,2',4,4'-tetrabromodiphenyl ether affects thyroid hormone metabolic process] which results in decreased abundance of Triiodothyronine, in Serum (PMID 32679240)
- [Amiodarone affects thyroid hormone metabolic process] which results in decreased abundance of Triiodothyronine, in Plasma (PMID 27197836)
- [[Amiodarone co-treated with polyene phosphatidylcholine] affects thyroid hormone metabolic process] which results in decreased abundance of Triiodothyronine, in Plasma (PMID 27197836)
- [Amitrole affects thyroid hormone metabolic process] which results in decreased abundance of Triiodothyronine, in Serum (PMID 34757178)
- [Arsenic Trioxide affects thyroid hormone metabolic process] which results in decreased abundance of Triiodothyronine, in Serum (PMID 31258454)
- [bisphenol A affects thyroid hormone metabolic process] which results in decreased abundance of Triiodothyronine, in Serum (PMID 37915476)
- [butylparaben affects thyroid hormone metabolic process] which results in increased abundance of Triiodothyronine, in Serum (PMID 32798586)
- [[Cadmium co-treated with Lead co-treated with Arsenic co-treated with Mercury co-treated with Chromium co-treated with Nickel] affects thyroid hormone metabolic process] which affects the abundance of Triiodothyronine, in Serum (PMID 38797200)
- [carbendazim affects thyroid hormone metabolic process] which results in decreased abundance of Triiodothyronine, in Serum (PMID 33965443)
- Carnitine inhibits the reaction [[carbendazim affects thyroid hormone metabolic process] which results in decreased abundance of Triiodothyronine], in Serum (PMID 33965443)
- [Chlorodiphenyl (54% Chlorine) affects thyroid hormone metabolic process] which results in decreased abundance of Triiodothyronine, in Serum (PMID 33592256)
- [[Coal Ash results in increased abundance of Air Pollutants] which affects thyroid hormone metabolic process] which results in decreased abundance of Triiodothyronine, in Serum (PMID 35867597)
- [Cyclophosphamide affects thyroid hormone metabolic process] which results in decreased abundance of Triiodothyronine, in Serum (PMID 34748891)
- [Diethylhexyl Phthalate affects thyroid hormone metabolic process] which affects the abundance of Triiodothyronine, in Serum (PMID 28054989)
- [Diethylhexyl Phthalate affects thyroid hormone metabolic process] which results in decreased abundance of Triiodothyronine, in Serum (PMID 28065941)
- [Dronedarone affects thyroid hormone metabolic process] which results in decreased abundance of Triiodothyronine, in Plasma (PMID 27197836)
- [[Dronedarone co-treated with polyene phosphatidylcholine] affects thyroid hormone metabolic process] which results in decreased abundance of Triiodothyronine, in Plasma (PMID 27197836)
- [Estradiol affects thyroid hormone metabolic process] which results in increased abundance of Triiodothyronine, in Serum (PMID 32798586, 34464681)
- haizao yuhu inhibits the reaction [[Propylthiouracil affects thyroid hormone metabolic process] which results in decreased abundance of Triiodothyronine], in Serum (PMID 37295576)
- [Lead affects thyroid hormone metabolic process] which results in decreased abundance of Triiodothyronine, in Serum (PMID 33223335)
- [Methimazole affects thyroid hormone metabolic process] which affects the abundance of Triiodothyronine, in Serum (PMID 34757178)
- [Methimazole affects thyroid hormone metabolic process] which results in decreased abundance of Triiodothyronine, in Serum (PMID 20036711)
- [nonylphenol affects thyroid hormone metabolic process] which results in increased abundance of Triiodothyronine, in Serum (PMID 34464681)
- [pexacerfont affects thyroid hormone metabolic process] which results in decreased abundance of Triiodothyronine, in Serum (PMID 33340518)
- [Propylthiouracil affects thyroid hormone metabolic process] which results in decreased abundance of Triiodothyronine, in Serum (PMID 29896988, 34047416, 37295576)
- Quercetin inhibits the reaction [[Cyclophosphamide affects thyroid hormone metabolic process] which results in decreased abundance of Triiodothyronine], in Serum (PMID 34748891)
- [syringic acid affects thyroid hormone metabolic process] which results in increased abundance of Triiodothyronine, in Serum (PMID 34047416)
- syringic acid inhibits the reaction [[Propylthiouracil affects thyroid hormone metabolic process] which results in decreased abundance of Triiodothyronine], in Serum (PMID 34047416)
- Thyroxine inhibits the reaction [[Propylthiouracil affects thyroid hormone metabolic process] which results in decreased abundance of Triiodothyronine], in Serum (PMID 34047416, 37295576)
- [Toluene results in increased thyroid hormone metabolic process] which results in increased abundance of Triiodothyronine, in Serum (PMID 37944760)
- [1,2-dibromo-4-(1,2-dibromoethyl)cyclohexane affects thyroid hormone transport] which results in increased secretion of Triiodothyronine, in Blood (PMID 27932249)
- BMS201038 inhibits the reaction [[Triiodothyronine affects triglyceride metabolic process] which results in decreased abundance of Triglycerides], in Liver (PMID 34902352)
- Triiodothyronine affects triglyceride metabolic process, in Liver (PMID 34902352)
- [Triiodothyronine affects triglyceride metabolic process] which results in decreased abundance of Triglycerides, in Liver (PMID 34902352)
- Triiodothyronine inhibits the reaction [[BMS201038 affects triglyceride metabolic process] which results in increased abundance of Triglycerides], in Liver (PMID 34902352)
- Triiodothyronine inhibits the reaction [[[Oleic Acid co-treated with Palmitic Acid] affects triglyceride metabolic process] which results in increased abundance of Triglycerides], in Liver, Cell Line, Tumor, Intracellular Space (PMID 25048947)
- Triiodothyronine inhibits the reaction [[[[Oleic Acid co-treated with Palmitic Acid] affects triglyceride metabolic process] which results in increased abundance of Triglycerides] which results in increased secretion of Triglycerides], in Liver, Cell Line, Tumor, Intracellular Space (PMID 25048947)
- Triiodothyronine inhibits the reaction [Propylthiouracil affects visual learning] (PMID 29796989)
